D-ribose 5-phosphate biosynthesis in Methanothermobacter thermautotrophicus (strain ATCC 29096 / DSM 1053 / JCM 10044 / NBRC 100330 / Delta H) (Methanobacterium thermoautotrophicum)

Class: Carbohydrate biosynthesis

Member: Bifunctional enzyme Fae/Hps, gene fae-hps (MTH_1474), UniProt O27518, EC 4.2.1.147, 4.1.2.43
  5,6,7,8-tetrahydromethanopterin + formaldehyde = 5,10-methylenetetrahydromethanopterin + H2O [RHEA:24678]
  D-ribulose 5-phosphate + formaldehyde = D-arabino-hex-3-ulose 6-phosphate [RHEA:25201]
  Evidence for the pathway: by sequence model
